Reaction: (R)-Hydroxyhexanoyl-CoA (MNXM4929) + acyl carrier protein = CoA (MNXM727276) + (R)-3-Hydroxyhexanoyl-[acyl-carrier protein] (MNXM733048)
Not balanced or not checked.
Compounds:
- (R)-Hydroxyhexanoyl-CoA (MNXM4929; biggM:R_3hhcoa)
- acyl carrier protein (named as in the source reaction)
- CoA (MNXM727276; chebi:57287), C21H32N7O16P3S, charge -4, SMILES CC(C)(COP(=O)([O-])OP(=O)([O-])OC[C@H]1O[C@@H](N2C=NC3=C2N=CN=C3N)[C@H](O)[C@@H]1OP(=O)([O-])[O-])[C@@H](O)C(=O)NCCC(=O)NCCS
- (R)-3-Hydroxyhexanoyl-[acyl-carrier protein] (MNXM733048; biggM:3hhexACP), C17H31N2O9PS*, charge -1, SMILES [*]OP(=O)([O-])OCC(C)(C)C(O)C(=O)NCCC(=O)NCCSC(=O)CC(O)CCC

The same reaction in each source database:
- BiGG: Acyl carrier protein + (R)-Hydroxyhexanoyl-CoA = (R)-3-Hydroxyhexanoyl-[acyl-carrier protein] + Coenzyme A

Names: 3 Hydroxyacyl ACPCoA Transacylase

Source identifiers: BiGG 3HAACOAT60
MetaNetX MNXR152613
